Ortholog: two-component system, NtrC family, response regulator
KEGG ortholog K02481
Symbol: flgR

Functional classification
* KEGG Orthology (KO) > Brite Hierarchies > Protein families: signaling and cellular processes > Two-component system
* Two-component system > NtrC family > Unclassified

Cross-references
* COG: COG2204
* GO: 0000156

References
* Wosten MM et al. The FlgS/FlgR two-component signal transduction system regulates the fla regulon in Campylobacter jejuni. J Biol Chem 279:16214-22 (2004) PMID:14960570
